Organism: Pseudomonas putida (Arthrobacter siderocapsulatus)

Member: Phthalate transporter, gene pht1, UniProt Q05181
  Location: Cell membrane; Multi-pass membrane protein

Sub-pathway: 3,4-dihydroxybenzoate from phthalate
Step 1 of 3: Phthalate 4,5-dioxygenase oxygenase reductase subunit, gene pht2, UniProt Q05182, EC 1.14.12.7
  phthalate + NADH + O2 + H(+) = cis-4,5-dihydroxycyclohexa-2,6-diene-1,2-dicarboxylate + NAD(+) [RHEA:17489]
  Cofactors: FMN
Step 1 of 3: Phthalate 4,5-dioxygenase oxygenase subunit, gene pht3, UniProt Q05183, EC 1.14.12.7
  phthalate + NADH + O2 + H(+) = cis-4,5-dihydroxycyclohexa-2,6-diene-1,2-dicarboxylate + NAD(+) [RHEA:17489]
  Cofactors: [2Fe-2S] cluster, Fe cation
Step 2 of 3: Putative 4,5-dihydroxyphthalate dehydrogenase, gene pht4, UniProt Q05184, EC 1.-.-.-
  Function: Transforms 4,5-dihydro-4,5-dihydroxyphthalate to 4,5-dihydroxyphthalate.
Step 3 of 3: 4,5-dihydroxyphthalate decarboxylase, gene pht5, UniProt Q05185, EC 4.1.1.55
  4,5-dihydroxyphthalate + H(+) = 3,4-dihydroxybenzoate + CO2 [RHEA:24184]

Pathway: phthalate degradation (xenobiotic degradation) in Pseudomonas putida (Arthrobacter siderocapsulatus).
